Curated chemical-gene interactions, Comparative Toxicogenomics Database
Organism: Rattus norvegicus

The compound binds to protein:
- Avpr1a (PMID 16966841)

Interactions in context:
- the compound inhibits the reaction [Arginine Vasopressin results in increased activity of MAPK1 protein] (PMID 16966841)

Effects on cell and tissue processes:
- the compound inhibits the reaction [Arginine Vasopressin results in increased MAP kinase activity], in Mesangial Cells (PMID 16966841)
- the compound inhibits the reaction [Arginine Vasopressin results in increased positive regulation of calcium ion import], in Mesangial Cells (PMID 16966841)

Compound: 4'-(4,4-difluoro-5-(2-oxo-2-(4-piperidinopiperidino)ethylidene)-2,3,4,5-tetrahydro-1H-1-benzoazepine-1-carbonyl)-2-methyl-3-furanilide (MeSH C501286)
